Pathway: D-alanine biosynthesis
Organism: Mycolicibacterium vanbaalenii (strain DSM 7251 / JCM 13017 / BCRC 16820 / KCTC 9966 / NRRL B-24157 / PYR-1) (Mycobacterium vanbaalenii)

Class: Amino-acid biosynthesis

Sub-pathway: D-alanine from L-alanine
Step 1 of 1: Alanine racemase, gene alr (Mvan_1484), UniProt A1T566, EC 5.1.1.1
  L-alanine = D-alanine [RHEA:20249]
  Cofactors: pyridoxal 5'-phosphate
  Function: Catalyzes the interconversion of L-alanine and D-alanine. May also act on other amino acids.
  Evidence for the pathway: by sequence model
